Protein: Aurka (aurora kinase A)
Species: Mus musculus
Database: PhosphoSitePlus regulatory sites
Protein type: EC 2.7.11.1; KINASE; Kinase, protein; Oncoprotein; Protein kinase, Other; Protein kinase, Ser/Thr (non-receptor)
UniProt: P97477

Modified sites with a known effect (1):
- T279 phosphorylation: APSSRRTtMCGTLDY | domain Pkinase | function: intracellular localization; phosphorylation; enzymatic activity, induced | process: neural plasticity; carcinogenesis, induced; chromatin organization, altered; transcription, induced; signaling pathway regulation | PMID 18677115; 33439240; 34031150; 34772938; 35771632
